iJB785: Transport: Thylakoid Membrane
Organism: Synechococcus elongatus PCC 7942
3 reactions.

reaction | equation | compartment | EC | gene rule | PMID
H2Otu_syn: H2O transport via diffusion (tilacoid) | H2O [thylakoid] <-> H2O [cytosol] | several | - | - | -
PQH2tum: Plastoquinine insertion into the thylakoid membrane | Plastoquinol [cytosol] -> Plastoquinol [thylakoid membrane] | several | - | - | -
O2tu: O2 transport (diffusion), lumen | O2 [thylakoid] <-> O2 [cytosol] | several | - | - | -